Phenylalanine, tyrosine and tryptophan biosynthesis (tyrosine) in Arabidopsis thaliana
Subsystem of OptFlux repository model AraGEM, a genome-scale metabolic model of Arabidopsis thaliana. It holds 1 reaction and 3 genes.

1. N-(5-Phospho-beta-D-ribosyl)anthranilate ketol-isomerase (R03509_c), EC 5.3.1.24
   N-(5-Phospho-D-ribosyl)anthranilate → 1-(2-Carboxyphenylamino)-1'-deoxy-D-ribulose 5'-phosphate  (cytosol)
   Genes: PAI1 [AT1G07780] or PAI3 [AT1G29410] or PAI2 [AT5G05590]

Genes: PAI1, PAI3, PAI2